Equation: D-phenylalanyl-tRNA(Phe) + H2O = tRNA(Phe) + D-phenylalanine + H(+)
Participants:
- D-phenylalanyl-tRNA(Phe): GENERIC:17773; reactive part 3'-O-adenylyl-D-phenylalanine group (CHEBI:188448)
- H2O [water]: CHEBI:15377; formula H2O, charge 0; SMILES O
- tRNA(Phe): GENERIC:9668; reactive part AMP 3'-end residue (CHEBI:78442)
- D-phenylalanine [D-phenylalanine zwitterion]: CHEBI:57981; formula C9H11NO2, charge 0; SMILES [NH3+][C@H](Cc1ccccc1)C(=O)[O-]
- H(+) [hydron]: CHEBI:15378; formula H, charge 1; SMILES [H+]
Reaction SMILES (left to right): *P(=O)([O-])OC[C@H]1O[C@@H](N2C=NC3=C2N=CN=C3N)[C@H](O)[C@@H]1OC(=O)[C@H]([NH3+])CC1=CC=CC=C1.[H]O[H]>>*P(=O)([O-])OC[C@H]1O[C@@H](N2C=NC3=C(N)N=CN=C32)[C@H](O)[C@@H]1O.[NH3+][C@H](CC1=CC=CC=C1)C(=O)[O-].[H+]
Status: approved, chemically balanced.
Specific form of: a D-aminoacyl-tRNA + H2O = a tRNA + a D-alpha-amino acid + H(+) (RHEA:13953)

Literature: PMID:4292198

Enzyme classification: EC 3.1.1.96, D-aminoacyl-tRNA deacylase
Gene Ontology function: GO:0051499 D-aminoacyl-tRNA deacylase activity
Rhea entry RHEA:69791.
